Relations of Homo sapiens DNAJB4 in Comparative Toxicogenomics Database, through Pathway Commons
Gene-to-gene relations here were derived automatically, often by joining two papers through a shared chemical. They need not mean that one gene acts on the other.

DNAJB4 has its expression controlled by NFE2L2 [PMID 27965148]; RGS2 [PMID 34170685].
DNAJB4 is affected by (-)-epigallocatechin 3-gallate [PMID 22079256]; 1,3-benzothiazole-2-thiol [PMID 23999411, 27965148]; 1,4-phenylenediamine [PMID 23999411, 27965148]; 1-(2,6,6-trimethylcyclohex-2-en-1-yl)but-2-enone [PMID 27965148]; 1-chloro-2,4-dinitrobenzene [PMID 23999411, 27965148]; 1-fluoro-2,4-dinitrobenzene [PMID 23999411]; 17beta-estradiol [PMID 20106945]; 2-Ethylhexyl acrylate [PMID 27965148]; 2-bromo-2-(bromomethyl)pentanedinitrile [PMID 23999411, 27965148]; 2-hydroxyethyl methacrylate [PMID 30497689]; 3,3',4',5-tetrachlorosalicylanilide [PMID 27965148]; 4-(ethoxymethylene)-2-phenyloxazol-5-one [PMID 23999411]; 4-methylaminophenol [PMID 27965148]; 4-nitrobenzyl bromide [PMID 23999411]; Arsenic Trioxide [PMID 15761015, 19417148, 24356939, 25258189]; Aurin [PMID 25477506]; Bisphenol A diglycidyl ether [PMID 27965148]; Bisphenol B [PMID 34186270]; Copper [PMID 20971185, 25167922]; Delta(9)-tetrahydrocannabinol [PMID 26504004]; Dodecyl gallate [PMID 27965148]; FR900359 [PMID 37730182]; Hexyl salicylic acid [PMID 27965148]; Lactic Acid [PMID 30851411]; N(alpha)-methyl-L-tryptophan [PMID 31054353].
DNAJB4 is affected by N-acetyl-L-cysteine [PMID 18723479]; Selenium [PMID 19244175]; Silver [PMID 26014281, 28959546]; Tungsten carbide [PMID 23052192]; Vitamin E [PMID 19244175]; Zinc deficiency [PMID 18593933]; abietic acid [PMID 27965148]; acrolein [PMID 32699268]; acrylamide [PMID 32763439]; aflatoxin B1 [PMID 20106945]; alpha-pinene [PMID 32699268]; antimonite [PMID 32076005]; arsenite(3-) [PMID 32076005]; azoxystrobin [PMID 33512557]; benzene [PMID 21843810]; benzo[a]pyrene [PMID 20064835, 20106945, 21569818, 21632981, 21714911, 22228805 and 4 more]; bisphenol A [PMID 29275510, 30903817, 31601247, 34947998]; cadmium atom [PMID 21120746, 35301059]; cannabidiol [PMID 26504004]; carbamazepine [PMID 24752500]; carbaryl [PMID 27829164]; celastrol [PMID 17010675]; chloropicrin [PMID 26352163]; cinnamaldehyde [PMID 23999411, 27965148]; cinnamyl alcohol [PMID 23999411].
DNAJB4 is affected by cisplatin [PMID 19561079]; citral [PMID 27965148]; clotrimazole [PMID 27965148]; cobalt atom [PMID 23052192]; cobalt dichloride [PMID 19320972, 19376846, 27965148]; copper(II) sulfate [PMID 19549813]; crotonaldehyde [PMID 20471460]; cyclophosphamide [PMID 24356939]; cyclosporin A [PMID 19770486, 20106945, 21632981, 27989131]; diazinon [PMID 24356939]; diclofenac [PMID 24752500]; dicrotophos [PMID 28302478]; diethyl maleate [PMID 33545341]; dihydroxyacetone [PMID 32506039]; dodecan-1-ol [PMID 27965148]; elesclomol [PMID 18723479]; ethyl methanesulfonate [PMID 23649840]; eugenol [PMID 23999411, 27965148]; farnesol [PMID 27965148]; formaldehyde [PMID 20655997, 23649840]; fulvestrant [PMID 31601247]; gedunin [PMID 17010675]; glyoxal [PMID 23999411, 27965148]; hexachlorocyclohexane [PMID 24356939]; isoeugenol [PMID 23999411, 27965148].
DNAJB4 is affected by ivermectin [PMID 32959892]; lead(0) [PMID 37386098]; methyl methanesulfonate [PMID 23649840]; methylarsonous acid [PMID 24625837]; methylisothiazolinone [PMID 31629900]; methylmercury chloride [PMID 28001369]; motexafin gadolinium [PMID 16357179]; nickel dichloride [PMID 17312168]; ochratoxin A [PMID 24356939]; organoselenium compound [PMID 25167922]; ozone [PMID 32699268]; paracetamol [PMID 21420995, 22230336]; pentachlorophenol [PMID 18486366]; polychlorobiphenyl [PMID 21334430]; potassium chromate [PMID 22079256]; quercetin [PMID 21632981]; raloxifene hydrochloride [PMID 16497877]; resorcinol [PMID 27965148]; rotenone [PMID 33512557]; silicon dioxide [PMID 25351596]; sodium arsenite [PMID 12634122, 24516582, 33939924]; sodium dodecyl sulfate [PMID 23999411]; sulforaphane [PMID 31838189]; tert-butyl hydroperoxide [PMID 15336504]; thalidomide [PMID 20525221].
DNAJB4 is affected by thimerosal [PMID 16870260]; thiostrepton [PMID 22321511]; thiram [PMID 23999411, 27965148]; troglitazone [PMID 19631733]; undecanal [PMID 27965148]; urethane [PMID 28818685]; valproic acid [PMID 23179753, 29154799]; volatile organic compound [PMID 32699268]; vorinostat [PMID 27188386]; zinc acetate [PMID 16357179]; zinc pyrithione [PMID 21424779].
DNAJB4 is in a complex with CAPRIN1.